Schematic illustrating the proposed pathway for reduced store-operated Ca2+ entry (SOCE) in pulmonary endothelial cells after chronic hypoxia and areas for future research
When higher cholesterol is better: membrane cholesterol loss and endothelial Ca2+ signaling. John C. Huetsch, et al. Am J Physiol Heart Circ Physiol. 2018 Apr 1;314(4):H780-H783. PMC5966775, F1

Schematic illustrating the proposed pathway for reduced store-operated Ca2+ entry (SOCE) in pulmonary endothelial cells after chronic hypoxia and areas for future research. Upon receptor binding and activation, inositol 1,4,5-trisphosphate (IP3) is formed and triggers Ca2+ release from the endoplasmic reticulum (ER) via IP3 receptors (IP3Rs). Depletion of ER Ca2+ levels initiates stromal interaction molecule 1 (STIM1) translocation to areas close to the plasma membrane, allowing interactions with Orai1 channels and activating SOCE. Cholesterol not only helps to form caveoli and lipid rafts where Orai1 is localized but also appears to facilitate STIM1-Orai1 interactions. The resulting Ca2+ entry increases cytosolic Ca2+ levels and has been shown to promote production of nitric oxide (NO) and PGI2, both of which diffuse to underlying pulmonary arterial smooth muscle cells (PASMCs) and exert vasodilation and inhibition of cell growth. Reduction of cholesterol by chronic hypoxia disrupts STIM1-Orai1 interactions and reduces SOCE. The consequent reduction in Ca2+ levels could contribute to the development of pulmonary hypertension by limiting vasodilation and allowing PASMC proliferation. Green boxes highlight areas where questions remain and further research could be focused.
